Relations of Homo sapiens PLCE1-AS1 in Comparative Toxicogenomics Database, through Pathway Commons

PLCE1-AS1 is affected by 2,2',5,5'-tetrachlorobiphenyl [PMID 36804509].